PKA activation signaling ( GPCR signaling (G alpha s, PKA and ERK) )

Organism: Homo sapiens
Source: INOH (Pathway Commons 12) MI0025323

Evidence (PubMed): 12834807, 15521361, 14734786

Steps in order:

Step 1: Binding
adenylate cyclase [integral component of plasma membrane] + G alpha s_GTP [plasma membrane] => adenylate cyclase:G alpha s_GTP [plasma membrane]
Where:
  adenylate cyclase: any of ADCY5, ADCY7, ADCY1, ADCY9, ADCY6, ADCY10, ADCY8, ADCY4, ADCY2, ADCY3
  G alpha s_GTP = complex of G alpha s, GTP
  G alpha s: any of GNAS
  adenylate cyclase:G alpha s_GTP = complex of G alpha s_GTP, adenylate cyclase
Evidence (PubMed): 12834807, 14734786
Leads to: step 2

Step 2: Hydrolysis
ATP => cAMP
Takes place in: plasma membrane (extrinsic to internal side of plasma membrane)
Catalysed by: adenylate cyclase [integral component of plasma membrane], cAMP biosynthetic process
Where:
  cAMP = 3',5'-cyclic AMP
Evidence (PubMed): 7814360, 14734786, 12834807
Leads to: step 3

Step 3: Binding
cAMP + PKA regulatory subunit => PKA:cAMP
Takes place in: plasma membrane (extrinsic to internal side of plasma membrane)
Where:
  PKA regulatory subunit: any of PRKAR1A, PRKAR2B, PRKAR1B, PRKAR2A
  PKA:cAMP = complex of cAMP, PKA
  PKA = complex of PKA catalytic subunit, PKA regulatory subunit
  PKA catalytic subunit: family of Homo sapiens PRKACA, PRKACG, PRKACB; Drosophila melanogaster Pka-C1
Evidence (PubMed): 15521361, 14734786, 12834807, 15023366

Genes (18): ADCY1, ADCY10, ADCY2, ADCY3, ADCY4, ADCY5, ADCY6, ADCY7, ADCY8, ADCY9, GNAS, PRKACA, PRKACB, PRKACG, PRKAR1A, PRKAR1B, PRKAR2A, PRKAR2B
Drosophila melanogaster genes: Pka-C1